# HTR1F
Type: protein
Organism: Homo sapiens
Identifier: P30939
Protein name: 5-hydroxytryptamine receptor 1F

Curated causal relations that act on it:
- clozapine (chemical) up-regulates the activity of HTR1F by chemical activation.
  Evidence (PMID 8935801; Chlorocebus aethiops, COS-7 cell): Risperidone and its active metabolite 9-OH-risperidone were compared to reference antipsychotic drugs (haloperidol, pipamperone, fluspirilene, clozapine, zotepine) and compounds under development (olanzapine, seroquel, sertindole, ORG-5222, ziprasidone) for in vitro binding to neurotransmitter receptors in brain tissue and on membranes of recombinant cells expressing cloned human receptors and for in vivo occupancy of neurotransmitter receptors in rat and guinea-pig brain following acute treatment (2 h., s.c.). The binding affinities of the compounds for various neurotransmitter receptors were measured using membrane preparations of animal brain regions and of recombinant cells expressing cloned, mostly human receptors. Receptors, tissues and cells are indicated in Table I; results are shown in Table 4A-B.
- olanzapine (chemical) up-regulates the activity of HTR1F by chemical activation.
  Evidence (PMID 8935801; Chlorocebus aethiops, COS-7 cell): Risperidone and its active metabolite 9-OH-risperidone were compared to reference antipsychotic drugs (haloperidol, pipamperone, fluspirilene, clozapine, zotepine) and compounds under development (olanzapine, seroquel, sertindole, ORG-5222, ziprasidone) for in vitro binding to neurotransmitter receptors in brain tissue and on membranes of recombinant cells expressing cloned human receptors and for in vivo occupancy of neurotransmitter receptors in rat and guinea-pig brain following acute treatment (2 h., s.c.). The binding affinities of the compounds for various neurotransmitter receptors were measured using membrane preparations of animal brain regions and of recombinant cells expressing cloned, mostly human receptors. Receptors, tissues and cells are indicated in Table I; results are shown in Table 4A-B.
- quetiapine (chemical) up-regulates the activity of HTR1F by chemical activation.
  Evidence (PMID 8935801; Chlorocebus aethiops, COS-7 cell): Risperidone and its active metabolite 9-OH-risperidone were compared to reference antipsychotic drugs (haloperidol, pipamperone, fluspirilene, clozapine, zotepine) and compounds under development (olanzapine, seroquel, sertindole, ORG-5222, ziprasidone) for in vitro binding to neurotransmitter receptors in brain tissue and on membranes of recombinant cells expressing cloned human receptors and for in vivo occupancy of neurotransmitter receptors in rat and guinea-pig brain following acute treatment (2 h., s.c.). The binding affinities of the compounds for various neurotransmitter receptors were measured using membrane preparations of animal brain regions and of recombinant cells expressing cloned, mostly human receptors. Receptors, tissues and cells are indicated in Table I; results are shown in Table 4A-B.
- serotonin (small molecule) up-regulates the activity of HTR1F by chemical activation.
  Evidence (PMID 25601315; Homo sapiens, neuron): Serotonin or 5-hydroxytryptamine (5-HT) remains one of the most widely studied chemical messengers. Serotonin produces a myriad of physiological effects in humans, mediated through 14 distinct receptor subtypes, of which 13 are G protein coupled receptors (GPCRs), and one ligand-gated cation channel
- serotonin(1+) (small molecule) up-regulates the activity of HTR1F by chemical activation.
  Evidence (PMID 31160049; Homo sapiens, HEK-293A cell; Ligand-GPCR dataset): Here we systematically quantified ligand-induced interactions between 148 GPCRs and all 11 unique G alpha subunit C-termini. For each receptor, we probed chimeric G alpha subunit activation via a transforming growth factor-alpha (TGF alpha) shedding response in HEK293 cells lacking endogenous Gq/11- and G12/13- signaling.   We defined positive coupling if any member of the subfamily scored LogRAi ≥ -1 and negative coupling if all of the members scored LogRAi < -1 (Figure 3A-B). ROC analysis gives AUC = 0.78 (Figure S4A) when considering high-confidence known coupling data and suggested a threshold of LogRAi ≥ -1.0 for defining true couplings.   The score associated to this interaction has a LogRAi ≥ -1.0.
- risperidone (chemical) down-regulates the activity of HTR1F by chemical inhibition.
  Evidence (PMID 8935801; Chlorocebus aethiops): Risperidone and its active metabolite 9-OH-risperidone were compared to reference antipsychotic drugs (haloperidol, pipamperone, fluspirilene, clozapine, zotepine) and compounds under development (olanzapine, seroquel, sertindole, ORG-5222, ziprasidone) for in vitro binding to neurotransmitter receptors in brain tissue and on membranes of recombinant cells expressing cloned human receptors and for in vivo occupancy of neurotransmitter receptors in rat and guinea-pig brain following acute treatment (2 h., s.c.). The binding affinities of the compounds for various neurotransmitter receptors were measured using membrane preparations of animal brain regions and of recombinant cells expressing cloned, mostly human receptors. Receptors, tissues and cells are indicated in Table I; results are shown in Table 4A-B.
- sertindole (chemical) down-regulates the activity of HTR1F by chemical inhibition.
  Evidence (PMID 8935801; Chlorocebus aethiops, COS-7 cell): Risperidone and its active metabolite 9-OH-risperidone were compared to reference antipsychotic drugs (haloperidol, pipamperone, fluspirilene, clozapine, zotepine) and compounds under development (olanzapine, seroquel, sertindole, ORG-5222, ziprasidone) for in vitro binding to neurotransmitter receptors in brain tissue and on membranes of recombinant cells expressing cloned human receptors and for in vivo occupancy of neurotransmitter receptors in rat and guinea-pig brain following acute treatment (2 h., s.c.). The binding affinities of the compounds for various neurotransmitter receptors were measured using membrane preparations of animal brain regions and of recombinant cells expressing cloned, mostly human receptors. Receptors, tissues and cells are indicated in Table I; results are shown in Table 4A-B.